Proposed mechanisms by which transcription factor specificity protein 1 modulates TGFB1 production to negatively regulate RANTES expression in macrophages stimulated with substance P
Cross-talk between the transcription factor Sp1 and C/EBPβ modulates TGFβ1 production to negatively regulate the expression of chemokine RANTES. Arisa Sakamoto, et al. Heliyon. 2018 Jul;4(7):e00679. PMC6037877, F9

Proposed mechanisms by which transcription factor specificity protein 1 modulates TGFβ1 production to negatively regulate RANTES expression in macrophages stimulated with substance P. Substance P (SP) upregulates RANTES expression via the p38γδMAPK signaling pathway. TGFβ1 delays SP-induced internalization of NK1R and thus enhances signaling. SP also upregulates TGFβ1 by activation of the transcription factor C/EBPβ. In contrast, specificity protein 1 (Sp1) suppresses induction of TGFβ1 via cross-talk with C/EBPβ, thus influencing RANTES expression by macrophages after stimulation with SP.

Automatic matches of the figure's words to Mus musculus gene names (unchecked): Sp1, pc, pk, Spl
